Reaction: 2 H+ + 3alpha,12alpha-Dihydroxy-5beta-chol-6-enoate <-> 3alpha,12alpha-Dihydroxy-5beta-cholanate (SABIO-RK)